maltooligosyltrehalose (cpd15993) in ModelSEED biochemistry

formula C42H72O36, charge 0, mass 1152.0

BiGG motre

Formed in:
- Maltoheptaose <=> maltooligosyltrehalose (rxn10815)
Consumed in:
- H2O + maltooligosyltrehalose <=> TRHL + Maltopentaose (rxn10817)